ITC1 (SGD:S000003101)
Organism: Saccharomyces cerevisiae S288C
Type: Gene Ontology causal activity model

Annotated activities:
- ITC1 acts in negative regulation of transcription by RNA polymerase II (part of cellular response to pheromone) [mutant phenotype: PMID 12624196]
- ITC1 acts in subtelomeric heterochromatin formation [mutant phenotype: PMID 14673157]
- ITC1 has no recorded molecular function [no data found: GO_REF:0000015]
Other statements:
- ITC1 (located in nucleus) [high throughput direct assay: PMID 22842922]
- ITC1 (part of CHRAC) [physical interaction: PMID 14673157]